Straboviridae terminase, large subunit
KEGG ortholog K21523
Symbol: gp17
EC: 3.1.-.-

## Pathways
- Virion - Bacteriophages T4 and T7 (map03259)

## Functional classification
- KEGG Orthology (KO) > Brite Hierarchies > Viral protein families > Viral proteins
- Viral proteins > dsDNA viruses (phages) > Escherichia phage

## References
- Bhattacharyya SP and Rao VB. Structural analysis of DNA cleaved in vivo by bacteriophage T4 terminase. Gene 146:67-72 (1994) PMID:8063105
- Mitchell MS et al. Sequence analysis of bacteriophage T4 DNA packaging/terminase genes 16 and 17 reveals a common ATPase center in the large subunit of viral terminases. Nucleic Acids Res 30:4009-21 (2002) doi:10.1093/nar/30.18.4009
